Pathway figure: Receptor-Loaded Virion Endangers GPCR Signaling: Mechanistic Exploration of SARS-CoV-2 Infections and Pharmacological Implications
Paper: Receptor-Loaded Virion Endangers GPCR Signaling: Mechanistic Exploration of SARS-CoV-2 Infections and Pharmacological Implications. Qiangmin Zhang, et al. Int J Mol Sci. 2021 Oct;22(20):10963. PMC8535999, F1
Automatic matches of the figure's words to Homo sapiens gene names (unchecked): ACE2, NRP1, PALS1

Caption: Invasive pathway of SARS-CoV-2 in the lung, intestine, kidney, and brain. (A) In the lung and intestine, SARS-CoV-2 may cross the epithelium barrier by ACE2 receptor-mediated endocytosis or paracellular leaky pathway. The virion can then enter the bloodstream by the paracellular leak route or ACE2-mediated transcytosis in vascular endothelial cells. (B) In the kidney, SARS-CoV-2 detected in urine [] may cause acute kidney injury (AKI) [] by ACE2-mediated renal reabsorption or paracellular leak. (C) SARS-CoV-2 in the urine may come from urothelial cells that receive the released virions from vascular endothelial cells [] through ACE2-mediated transport. (D) In the brain, SARS-CoV-2 from the bloodstream can pass through the intercellular space or be internalized into vascular endothelial cells by ACE2-mediated endocytosis. The virions across the vascular blood–brain barrier subsequently infect brain neurons by NRP1-mediated transcytosis.
